Caption: Keratinocyte mediators activate MITF which induces expression of enzymes for eumelanin production. Other factors secreted by keratinocytes can also induce MITF phosphorylation and induction of eumelanin synthesizing enzymes. ASP can act at different points of the pathway and inhibit α-MSH binding, can inhibit MITF phosphorylation and can also block cAMP synthesis and thus reduce eumelanin synthesis.
Paper: Invited Review MC1R, Eumelanin and Pheomelanin: their role in determining the susceptibility to skin cancer. Tahseen H. Nasti, et al. Photochem Photobiol. ;91(1):188-200. PMC4299862, Figure 3
Pathway figure: Invited Review MC1R, Eumelanin and Pheomelanin: their role in determining the susceptibility to skin cancer
